Reaction: NADP(+) (MNXM5) + 5-Oxoavermectin ''2a'' aglycone (MNXM6936) + H2O (WATER) = 6,8a-seco-6,8a-deoxy-5-oxoavermectin "2a" aglycone (MNXM6945) + O2 (MNXM735438) + NADPH (MNXM738702)
Not balanced or not checked.

The same reaction in each source database:
- KEGG: 6,8a-Seco-6,8a-deoxy-5-oxoavermectin ''2a'' aglycone + NADPH + Oxygen <=> 5-Oxoavermectin ''2a'' aglycone + NADP+ + H2O
- ModelSEED: NADPH + O2 + 6,8a-Seco-6,8a-deoxy-5-oxoavermectin ''2a'' aglycone = H2O + NADP + H+ + 5-Oxoavermectin ''2a'' aglycone

Names: R06465
EC numbers: 1.14.-.-
Source identifiers: KEGG R06465, ModelSEED rxn04326
MetaNetX MNXR110270
